Left side:
- (S)-malate [(S)-malate(2−)] (inside): CHEBI:15589; formula C4H4O5, charge -2; SMILES O=C([O-])C[C@H](O)C(=O)[O-]
- citrate [citrate(3−)] (outside): CHEBI:16947; formula C6H5O7, charge -3; SMILES O=C([O-])CC(O)(CC(=O)[O-])C(=O)[O-]
Right side:
- (S)-malate [(S)-malate(2−)] (outside): CHEBI:15589; formula C4H4O5, charge -2; SMILES O=C([O-])C[C@H](O)C(=O)[O-]
- citrate [citrate(3−)] (inside): CHEBI:16947; formula C6H5O7, charge -3; SMILES O=C([O-])CC(O)(CC(=O)[O-])C(=O)[O-]
Reaction SMILES (left to right): O=C([O-])C[C@H](O)C(=O)[O-].O=C([O-])CC(O)(CC(=O)[O-])C(=O)[O-]>>O=C([O-])C[C@H](O)C(=O)[O-].O=C([O-])CC(O)(CC(=O)[O-])C(=O)[O-]
Status: approved, transport across a membrane, chemically balanced.

Enzymes curated in Swiss-Prot (8 proteins, 7 organisms):
- Bos taurus (Bovine): SLC25A1, Tricarboxylate transport protein, mitochondrial (P79110; experimental; PMID:2549027)
- Homo sapiens (Human): SLC25A1, Tricarboxylate transport protein, mitochondrial (P53007; experimental; PMID:29031613, PMID:29238895)
- Rattus norvegicus (Rat): Slc25a1, Tricarboxylate transport protein, mitochondrial (P32089; experimental; PMID:2804096)
- Caenorhabditis elegans: K11H3.3, Putative tricarboxylate transport protein, mitochondrial (P34519; by similarity)
- Danio rerio (Zebrafish) (Brachydanio rerio): slc25a1b, Tricarboxylate transport protein B, mitochondrial (F1R4U0; by similarity); slc25a1a, Tricarboxylate transport protein A, mitochondrial (Q6PGY3; by similarity)
- Mus musculus (Mouse): Slc25a1, Tricarboxylate transport protein, mitochondrial (Q8JZU2; by similarity)
- Saccharomyces cerevisiae (strain ATCC 204508 / S288c) (Baker's yeast): CTP1, Tricarboxylate transport protein (P38152; by similarity)

Literature: PMID:2804096, PMID:7592702, PMID:10441129, PMID:29031613

These participants make up RHEA:72483: (S)-malate(in) + citrate(out) = (S)-malate(out) + citrate(in)
Cross-references: Reactome R-HSA-75849.6
